Reaction: UMP + an alpha-D-aldose 1-phosphate = a UDP-monosaccharide + H2O
Not balanced or not checked.

The same reaction in each source database:
- MetaCyc: a UDP-sugar + H2O => UMP + an alpha-D-aldose 1-phosphate + 2 H+

Names: UDP-sugar diphosphatase
EC numbers: 3.6.1.45 (UDP-sugar diphosphatase)
Source identifiers: MetaCyc UDPSUGARHYDRO-RXN
MetaNetX MNXR148492
